Curated chemical-gene interactions, Comparative Toxicogenomics Database
Organism: Mus musculus

Interactions in context:
- the compound inhibits the reaction [Arsenic Trioxide results in increased expression of CAPN1 protein] (PMID 27461142)
- the compound inhibits the reaction [Arsenic Trioxide results in increased cleavage of CASP12 protein] (PMID 27461142)
- the compound inhibits the reaction [Arsenic Trioxide results in increased cleavage of CASP3 protein] (PMID 27461142)
- the compound inhibits the reaction [Arsenic Trioxide results in decreased expression of IL1B mRNA] (PMID 27461142)
- the compound inhibits the reaction [Arsenic Trioxide results in decreased expression of TGFB1 mRNA] (PMID 27461142)

Effects on cell and tissue processes:
- the compound inhibits the reaction [Arsenic Trioxide results in decreased phagocytosis], in RAW 264.7 Cells (PMID 27461142)

Compound: Quin2 (MeSH C035739)
